Pentose and glucuronate interconversions in Acinetobacter baumannii AYE
Subsystem of Curated model of A. baumannii AYE (BioModels MODEL2406250007), a genome-scale metabolic model of Acinetobacter baumannii AYE. It holds 1 reaction and 1 gene.

1. UDPglucose 6-dehydrogenase (UDPGD), EC 1.1.1.22
   H2O + 2 NAD+ + UDPglucose <=> 3 H+ + 2 NADH + UDP-D-glucuronate  (cytosol)
   Genes: ABAYE_RS18865